Organism: Aspergillus terreus (strain NIH 2624 / FGSC A1156)

Member: Atrochrysone carboxylic acid synthase, gene gedC, UniProt Q0CCY3, EC 2.3.1.-
  holo-[ACP] + 8 malonyl-CoA + 8 H(+) => (3R)-atrochrysone 2-carbonyl-[ACP] + 8 CO2 + 8 CoA + 2 H2O [RHEA:64232] PMID:19549600
  Function: Non-reducing polyketide synthase; part of the gene cluster that mediates the biosynthesis of geodin, an intermediate in the biosynthesis of other natural products (PubMed:12536215, PubMed:19549600, PubMed:24009710, PubMed:7665560). GedC catalyzes the first step of the pathway and synthesizes the scaffold of atrochrysone carboxylic acid from malonyl-CoA (PubMed:12536215, PubMed:19549600). The pathway begins with the synthesis of atrochrysone thioester by the polyketide synthase (PKS) gedC. The atrochrysone carboxyl ACP thioesterase gedB then breaks the thioester bond and releases the atrochrysone carboxylic acid from gedC. The atrochrysone carboxylic acid is then converted to atrochrysone by gedI which is further transformed into emodinanthrone. The next step is performed by the emodinanthrone oxygenase gedH that catalyzes the oxidation of emodinanthrone to emodin. Emodin O-methyltransferase encoded by gedA then catalyzes methylation of the C-1 hydroxyl group of emodin to form questin. Ring cleavage of questin is mediated by gefF and gedK. GedF is responsible for the reduction of the keto group at C-10 in questin to a hydroxyl group with the aid of NADPH. The C-10-C-4a bond of the resultant questin hydroquinone is subsequently cleaved by the atypical cofactor-free dioxygenase gedK, giving rise to desmethylsulochrin. Another methylation step catalyzed by methyltransferase gedG leads to the formation of sulochrin which is further converted to dihydrogeodin by the sulochrin halogenase gedL. Finally, the dihydrogeodin oxidase gedJ catalyzes the stereospecific phenol oxidative coupling reaction converting dihydrogeodin to geodin (Probable).
  Evidence for the pathway: experimental (PMID:24009710)
Member: Glutathione S-transferase-like protein gedE, gene gedE, UniProt Q0CCY0, EC 2.5.1.-
  Function: Glutathione S-transferase-like protein; part of the gene cluster that mediates the biosynthesis of geodin, an intermediate in the biosynthesis of other natural products (PubMed:24009710, PubMed:34586791). The role of gedE within the pathway has still to be determined (PubMed:24009710, PubMed:34586791). The pathway begins with the synthesis of atrochrysone thioester by the polyketide synthase (PKS) gedC. The atrochrysone carboxyl ACP thioesterase gedB then breaks the thioester bond and releases the atrochrysone carboxylic acid from gedC. The atrochrysone carboxylic acid is then converted to atrochrysone by gedI which is further transformed into emodinanthrone. The next step is performed by the emodinanthrone oxygenase gedH that catalyzes the oxidation of emodinanthrone to emodin. Emodin O-methyltransferase encoded by gedA then catalyzes methylation of the C-1 hydroxyl group of emodin to form questin. Ring cleavage of questin is mediated by gefF and gedK. GedF is responsible for the reduction of the keto group at C-10 in questin to a hydroxyl group with the aid of NADPH. The C-10-C-4a bond of the resultant questin hydroquinone is subsequently cleaved by the atypical cofactor-free dioxygenase gedK, giving rise to desmethylsulochrin. Another methylation step catalyzed by methyltransferase gedG leads to the formation of sulochrin which is further converted to dihydrogeodin by the sulochrin halogenase gedL. Finally, the dihydrogeodin oxidase gedJ catalyzes the stereospecific phenol oxidative coupling reaction converting dihydrogeodin to geodin (Probable).
  Evidence for the pathway: experimental (PMID:24009710)
Member: Questin reductase gedF, gene gedF, UniProt Q0CCX9, EC 1.1.1.443
  questin + NADPH + 2 H(+) => questin hydroquinone + NADP(+) [RHEA:86147] PMID:34586791
  Evidence for the pathway: experimental (PMID:24009710, PMID:34586791)
Member: Cryptic class III O-methyltransferase gedG, gene gedG, UniProt Q0CCX8, EC 2.1.1.-
  demethylsulochrin + S-adenosyl-L-methionine => sulochrin + S-adenosyl-L-homocysteine [RHEA:84827] PMID:35475366
  Function: Cryptic class III O-methyltransferase; part of the gene cluster that mediates the biosynthesis of geodin, an intermediate in the biosynthesis of other natural products (PubMed:24009710). Within the pathway, gedG catalyzes the methyl esterification on the C-7' carboxyl group of desmethylsulochrin to yield sulochrin (PubMed:35475366). The pathway begins with the synthesis of atrochrysone thioester by the polyketide synthase (PKS) gedC. The atrochrysone carboxyl ACP thioesterase gedB then breaks the thioester bond and releases the atrochrysone carboxylic acid from gedC. The atrochrysone carboxylic acid is then converted to atrochrysone by gedI which is further transformed into emodinanthrone. The next step is performed by the emodinanthrone oxygenase gedH that catalyzes the oxidation of emodinanthrone to emodin. Emodin O-methyltransferase encoded by gedA then catalyzes methylation of the C-1 hydroxyl group of emodin to form questin. Ring cleavage of questin is mediated by gefF and gedK. GedF is responsible for the reduction of the keto group at C-10 in questin to a hydroxyl group with the aid of NADPH. The C-10-C-4a bond of the resultant questin hydroquinone is subsequently cleaved by the atypical cofactor-free dioxygenase gedK, giving rise to desmethylsulochrin. Another methylation step catalyzed by methyltransferase gedG leads to the formation of sulochrin which is further converted to dihydrogeodin by the sulochrin halogenase gedL. Finally, the dihydrogeodin oxidase gedJ catalyzes the stereospecific phenol oxidative coupling reaction converting dihydrogeodin to geodin (Probable).
  Evidence for the pathway: experimental (PMID:24009710)
Member: Anthrone oxygenase gedH, gene gedH, UniProt P0DOB2, EC 1.10.3.-
  emodin anthrone + O2 => emodin + H2O + H(+) [RHEA:64268] PMID:1810248
  Location: Membrane; Multi-pass membrane protein
  Function: Anthrone oxygenase; part of the gene cluster that mediates the biosynthesis of geodin, an intermediate in the biosynthesis of other natural products (PubMed:1810248, PubMed:24009710). Within the pathway, gedH catalyzes the oxidation of emodinanthrone to emodin (PubMed:1810248, PubMed:24009710). The pathway begins with the synthesis of atrochrysone thioester by the polyketide synthase (PKS) gedC. The atrochrysone carboxyl ACP thioesterase gedB then breaks the thioester bond and releases the atrochrysone carboxylic acid from gedC. The atrochrysone carboxylic acid is then converted to atrochrysone by gedI which is further transformed into emodinanthrone. The next step is performed by the emodinanthrone oxygenase gedH that catalyzes the oxidation of emodinanthrone to emodin. Emodin O-methyltransferase encoded by gedA then catalyzes methylation of the C-1 hydroxyl group of emodin to form questin. Ring cleavage of questin is mediated by gefF and gedK. GedF is responsible for the reduction of the keto group at C-10 in questin to a hydroxyl group with the aid of NADPH. The C-10-C-4a bond of the resultant questin hydroquinone is subsequently cleaved by the atypical cofactor-free dioxygenase gedK, giving rise to desmethylsulochrin. Another methylation step catalyzed by methyltransferase gedG leads to the formation of sulochrin which is further converted to dihydrogeodin by the sulochrin halogenase gedL. Finally, the dihydrogeodin oxidase gedJ catalyzes the stereospecific phenol oxidative coupling reaction converting dihydrogeodin to geodin (Probable).
  Evidence for the pathway: experimental (PMID:24009710)
Member: Decarboxylase gedI, gene gedI, UniProt P0DOB3, EC 4.1.1.-
  (3R)-atrochrysone 2-carboxylate + H(+) => (3R)-atrochrysone + CO2 [RHEA:64264]
  Function: Decarboxylase; part of the gene cluster that mediates the biosynthesis of geodin, an intermediate in the biosynthesis of other natural products (PubMed:24009710). Within the pathway, gedI probably converts atrochrysone carboxylic acid to atrochrysone (By similarity). The pathway begins with the synthesis of atrochrysone thioester by the polyketide synthase (PKS) gedC. The atrochrysone carboxyl ACP thioesterase gedB then breaks the thioester bond and releases the atrochrysone carboxylic acid from gedC. The atrochrysone carboxylic acid is then converted to atrochrysone by gedI which is further transformed into emodinanthrone. The next step is performed by the emodinanthrone oxygenase gedH that catalyzes the oxidation of emodinanthrone to emodin. Emodin O-methyltransferase encoded by gedA then catalyzes methylation of the C-1 hydroxyl group of emodin to form questin. Ring cleavage of questin is mediated by gefF and gedK. GedF is responsible for the reduction of the keto group at C-10 in questin to a hydroxyl group with the aid of NADPH. The C-10-C-4a bond of the resultant questin hydroquinone is subsequently cleaved by the atypical cofactor-free dioxygenase gedK, giving rise to desmethylsulochrin. Another methylation step catalyzed by methyltransferase gedG leads to the formation of sulochrin which is further converted to dihydrogeodin by the sulochrin halogenase gedL. Finally, the dihydrogeodin oxidase gedJ catalyzes the stereospecific phenol oxidative coupling reaction converting dihydrogeodin to geodin (Probable).
  Evidence for the pathway: experimental (PMID:24009710)
Member: Dihydrogeodin oxidase, gene gedJ, UniProt Q0CCX6, EC 1.10.3.-
  2 dihydrogeodin + O2 + 2 H(+) => 2 (+)-geodin + 2 H2O [RHEA:64316] PMID:7665560
  Cofactors: Cu cation
  Function: Dihydrogeodin oxidase; part of the gene cluster that mediates the biosynthesis of geodin, an intermediate in the biosynthesis of other natural products (PubMed:24009710, PubMed:7665560). Within the pathway, gedJ catalyzes the last step which is the stereospecific phenol oxidative coupling reaction converting dihydrogeodin to geodin (PubMed:7665560). The pathway begins with the synthesis of atrochrysone thioester by the polyketide synthase (PKS) gedC. The atrochrysone carboxyl ACP thioesterase gedB then breaks the thioester bond and releases the atrochrysone carboxylic acid from gedC. The atrochrysone carboxylic acid is then converted to atrochrysone by gedI which is further transformed into emodinanthrone. The next step is performed by the emodinanthrone oxygenase gedH that catalyzes the oxidation of emodinanthrone to emodin. Emodin O-methyltransferase encoded by gedA then catalyzes methylation of the C-1 hydroxyl group of emodin to form questin. Ring cleavage of questin is mediated by gefF and gedK. GedF is responsible for the reduction of the keto group at C-10 in questin to a hydroxyl group with the aid of NADPH. The C-10-C-4a bond of the resultant questin hydroquinone is subsequently cleaved by the atypical cofactor-free dioxygenase gedK, giving rise to desmethylsulochrin. Another methylation step catalyzed by methyltransferase gedG leads to the formation of sulochrin which is further converted to dihydrogeodin by the sulochrin halogenase gedL. Finally, the dihydrogeodin oxidase gedJ catalyzes the stereospecific phenol oxidative coupling reaction converting dihydrogeodin to geodin (Probable).
  Evidence for the pathway: experimental (PMID:24009710)
Member: Questin hydroquinone dioxygenase gedK, gene gedK, UniProt Q0CCX5, EC 1.13.11.96
  questin hydroquinone + O2 => demethylsulochrin + 2 H(+) [RHEA:86143] PMID:3182756
  Evidence for the pathway: experimental (PMID:3182756, PMID:34586791)
Member: Sulochrin halogenase gedL, gene gedL, UniProt Q0CCX4, EC 1.14.19.-
  sulochrin + 2 FADH2 + 2 chloride + 2 O2 => dihydrogeodin + 2 FAD + 4 H2O + H(+) [RHEA:64312] PMID:24009710
  Evidence for the pathway: experimental (PMID:24009710)
Member: Non-reducing polyketide synthase pgmA, gene pgmA, UniProt A0A1W7M1U5, EC 2.3.1.-
  Function: Non-reducing polyketide synthase; part of the gene cluster that mediates the biosynthesis of pleosporalin A, ascomycone A, as well as a third cryptic naphthoquinone derived pigment, all responsible for the coloration of conidia (PubMed:28471414, PubMed:35351612). The non-reducing polyketide synthase pgmA is responsible for the condensation of seven acetyl-CoA units to produce the cyclized heptaketide 3-acetonyl-1,6,8-trihydroxy-2-naphthaldehyde (PubMed:35351612). The pathway begins with the biosynthesis of the cyclized heptaketide 3-acetonyl-1,6,8-trihydroxy-2-naphthaldehyde by the NR-PKS pgmA. The C-6 hydroxyl group is further methylated by the O-methyltransferase pgmB to yield fusarubinaldehyde which is in turn oxidized by the cytochrome P450 monooxygenase pgmC at C-9. The C-1 hydroxyl group is then methylated spontaneously. Although pgmE, pgmD and pgmH are essential for the production of pleosporalin A, it is not the case for the 2 other final products and it remains difficult to assign a specific function to each enzyme. PgmF and pgmG seem not to be involved in pigment biosynthesis although they were regulated by the cluster-specific transcription factor pgmR (Probable) (PubMed:35351612).
  Evidence for the pathway: experimental (PMID:35351612)
Member: O-methyltransferase pgmB, gene pgmB, UniProt Q0CJD1, EC 2.1.1.-
  Function: O-methyltransferase; part of the gene cluster that mediates the biosynthesis of pleosporalin A, ascomycone A, as well as a third cryptic naphthoquinone derived pigment, all responsible for the coloration of conidia (PubMed:28471414, PubMed:35351612). Specifically methylates position C-6 of the pgmA product 3-acetonyl-1,6,8-trihydroxy-2-naphthaldehyde to yield fusarubinaldehyde (PubMed:35351612). The pathway begins with the biosynthesis of the cyclized heptaketide 3-acetonyl-1,6,8-trihydroxy-2-naphthaldehyde by the NR-PKS pgmA. The C-6 hydroxyl group is further methylated by the O-methyltransferase pgmB to yield fusarubinaldehyde which is in turn oxidized by the cytochrome P450 monooxygenase pgmC at C-9. The C-1 hydroxyl group is then methylated spontaneously. Although pgmE, pgmD and pgmH are essential for the production of pleosporalin A, it is not the case for the 2 other final products and it remains difficult to assign a specific function to each enzyme. PgmF and pgmG seem not to be involved in pigment biosynthesis although they were regulated by the cluster-specific transcription factor pgmR (Probable) (PubMed:35351612).
  Evidence for the pathway: experimental (PMID:35351612)
Member: Cytochrome P450 monooxygenase pgmC, gene pgmC, UniProt Q0CJD0, EC 1.-.-.-
  Cofactors: heme
  Location: Membrane; Single-pass membrane protein
  Function: Cytochrome P450 monooxygenase; part of the gene cluster that mediates the biosynthesis of pleosporalin A, ascomycone A, as well as a third cryptic naphthoquinone derived pigment, all responsible for the coloration of conidia (PubMed:28471414, PubMed:35351612). Involved in the oxidation of fusarubinaldehyde at C-9. PgmC has low substrate-specificity and is also able to use the pgmA product 3-acetonyl-1,6,8-trihydroxy-2-naphthaldehyde as a substrate (PubMed:35351612). The pathway begins with the biosynthesis of the cyclized heptaketide 3-acetonyl-1,6,8-trihydroxy-2-naphthaldehyde by the NR-PKS pgmA. The C-6 hydroxyl group is further methylated by the O-methyltransferase pgmB to yield fusarubinaldehyde which is in turn oxidized by the cytochrome P450 monooxygenase pgmC at C-9. The C-1 hydroxyl group is then methylated spontaneously. Although pgmE, pgmD and pgmH are essential for the production of pleosporalin A, it is not the case for the 2 other final products and it remains difficult to assign a specific function to each enzyme. PgmF and pgmG seem not to be involved in pigment biosynthesis although they were regulated by the cluster-specific transcription factor pgmR (Probable) (PubMed:35351612).
  Evidence for the pathway: experimental (PMID:35351612)
Member: Short chain dehydrogenase pgmD, gene pgmD, UniProt Q0CJC7, EC 1.1.1.-
  Function: Short chain dehydrogenase; part of the gene cluster that mediates the biosynthesis of pleosporalin A, ascomycone A, as well as a third cryptic naphthoquinone derived pigment, all responsible for the coloration of conidia (PubMed:28471414, PubMed:35351612). Essential for the production of pleosporalin A, but not the 2 other final products (PubMed:35351612). The pathway begins with the biosynthesis of the cyclized heptaketide 3-acetonyl-1,6,8-trihydroxy-2-naphthaldehyde by the NR-PKS pgmA. The C-6 hydroxyl group is further methylated by the O-methyltransferase pgmB to yield fusarubinaldehyde which is in turn oxidized by the cytochrome P450 monooxygenase pgmC at C-9. The C-1 hydroxyl group is then methylated spontaneously. Although pgmE, pgmD and pgmH are essential for the production of pleosporalin A, it is not the case for the 2 other final products and it remains difficult to assign a specific function to each enzyme. PgmF and pgmG seem not to be involved in pigment biosynthesis although they were regulated by the cluster-specific transcription factor pgmR (Probable) (PubMed:35351612).
  Evidence for the pathway: experimental (PMID:35351612)
Member: Methyltransferase pgmE, gene pgmE, UniProt Q0CJC6, EC 2.1.1.-
  Function: Methyltransferase; part of the gene cluster that mediates the biosynthesis of pleosporalin A, ascomycone A, as well as a third cryptic naphthoquinone derived pigment, all responsible for the coloration of conidia (PubMed:28471414, PubMed:35351612). Essential for the production of pleosporalin A, but not the 2 other final products (PubMed:35351612). The pathway begins with the biosynthesis of the cyclized heptaketide 3-acetonyl-1,6,8-trihydroxy-2-naphthaldehyde by the NR-PKS pgmA. The C-6 hydroxyl group is further methylated by the O-methyltransferase pgmB to yield fusarubinaldehyde which is in turn oxidized by the cytochrome P450 monooxygenase pgmC at C-9. The C-1 hydroxyl group is then methylated spontaneously. Although pgmE, pgmD and pgmH are essential for the production of pleosporalin A, it is not the case for the 2 other final products and it remains difficult to assign a specific function to each enzyme. PgmF and pgmG seem not to be involved in pigment biosynthesis although they were regulated by the cluster-specific transcription factor pgmR (Probable) (PubMed:35351612).
  Evidence for the pathway: experimental (PMID:35351612)
Member: FAD-linked oxidoreductase pgmH, gene pgmH, UniProt Q0CJC3, EC 1.1.1.-
  Cofactors: FAD
  Function: FAD-linked oxidoreductase; part of the gene cluster that mediates the biosynthesis of pleosporalin A, ascomycone A, as well as a third cryptic naphthoquinone derived pigment, all responsible for the coloration of conidia (PubMed:28471414, PubMed:35351612). Essential for the production of pleosporalin A, but not the 2 other final products (PubMed:35351612). The pathway begins with the biosynthesis of the cyclized heptaketide 3-acetonyl-1,6,8-trihydroxy-2-naphthaldehyde by the NR-PKS pgmA. The C-6 hydroxyl group is further methylated by the O-methyltransferase pgmB to yield fusarubinaldehyde which is in turn oxidized by the cytochrome P450 monooxygenase pgmC at C-9. The C-1 hydroxyl group is then methylated spontaneously. Although pgmE, pgmD and pgmH are essential for the production of pleosporalin A, it is not the case for the 2 other final products and it remains difficult to assign a specific function to each enzyme. PgmF and pgmG seem not to be involved in pigment biosynthesis although they were regulated by the cluster-specific transcription factor pgmR (Probable) (PubMed:35351612).
  Evidence for the pathway: experimental (PMID:35351612)
Member: Hybrid PKS-NRPS synthetase pytA, gene pytA, UniProt Q0CZH1, EC 2.3.1.-, 6.3.2.-
  Function: Hybrid PKS-NRPS synthetase; part of the gene cluster that mediates the biosynthesis of pyranterreones, a family of antioxidative compounds (PubMed:32077283). The first step of pyranonigrins biosynthesis is performed by the hybrid PKS-NRPS synthetase pytA that condenses 4 malonyl-CoA units ato the acetyl starter unit by the modular PKS of pytA (PubMed:32077283). The acyl chain is then connected to an L-serine through the amide bond by the modular NRPS of pytA (PubMed:32077283). A tetramic acid is formed and released from the PKS-NRPS pytA to give pyranterreone 5 with the help of the thioesterase pytI (PubMed:32077283). Pyranterreone 5 could be methylated by pytC to afford pyranterreone 6 (Probable). Both pyranterreones 5 and 6 are subsequently oxidized by the FAD-linked oxidoreductase pytB and the cytochrome P450 monooxygenase pytD to form the fused gamma-pyrone core, resulting in pyranterreones 7 and 11, respectively (PubMed:32077283). The hydroxy group at C-8 of pyranterreones 7 and 11 are dehydrated by the aspartyl protease pytH to form a delta-7 double bond to give pyranterreones 3 and 1, 2 accordingly (PubMed:32077283). The exo-methylene of pyranterreone 3 could be reduced into a pendant methyl by reductase pytE to provide pyranterreone 4, also known as cordylactam (Probable). Pyranterreone 4 can be reconverted to pyranterreone 3 through pytB-catalyzed dehydrogenation or further oxidized to pyranterreones 9 and 10 (Probable).
  Evidence for the pathway: experimental (PMID:32077283)
Member: FAD-linked oxidoreductase pytB, gene pytB, UniProt Q0CZH0, EC 1.1.1.-
  Cofactors: FAD
  Function: FAD-linked oxidoreductase; part of the gene cluster that mediates the biosynthesis of pyranterreones, a family of antioxidative compounds (PubMed:32077283). The first step of pyranonigrins biosynthesis is performed by the hybrid PKS-NRPS synthetase pytA that condenses 4 malonyl-CoA units ato the acetyl starter unit by the modular PKS of pytA (PubMed:32077283). The acyl chain is then connected to an L-serine through the amide bond by the modular NRPS of pytA (PubMed:32077283). A tetramic acid is formed and released from the PKS-NRPS pytA to give pyranterreone 5 with the help of the thioesterase pytI (PubMed:32077283). Pyranterreone 5 could be methylated by pytC to afford pyranterreone 6 (Probable). Both pyranterreones 5 and 6 are subsequently oxidized by the FAD-linked oxidoreductase pytB and the cytochrome P450 monooxygenase pytD to form the fused gamma-pyrone core, resulting in pyranterreones 7 and 11, respectively (PubMed:32077283). The hydroxy group at C-8 of pyranterreones 7 and 11 are dehydrated by the aspartyl protease pytH to form a delta-7 double bond to give pyranterreones 3 and 1, 2 accordingly (PubMed:32077283). The exo-methylene of pyranterreone 3 could be reduced into a pendant methyl by reductase pytE to provide pyranterreone 4, also known as cordylactam (Probable). Pyranterreone 4 can be reconverted to pyranterreone 3 through pytB-catalyzed dehydrogenation or further oxidized to pyranterreones 9 and 10 (Probable).
  Evidence for the pathway: experimental (PMID:32077283)
Member: Methyltransferase pytC, gene pytC, UniProt Q0CZH2, EC 2.1.1.-
  Function: Methyltransferase; part of the gene cluster that mediates the biosynthesis of pyranterreones, a family of antioxidative compounds (PubMed:32077283). The first step of pyranonigrins biosynthesis is performed by the hybrid PKS-NRPS synthetase pytA that condenses 4 malonyl-CoA units ato the acetyl starter unit by the modular PKS of pytA (PubMed:32077283). The acyl chain is then connected to an L-serine through the amide bond by the modular NRPS of pytA (PubMed:32077283). A tetramic acid is formed and released from the PKS-NRPS pytA to give pyranterreone 5 with the help of the thioesterase pytI (PubMed:32077283). Pyranterreone 5 could be methylated by pytC to afford pyranterreone 6 (Probable). Both pyranterreones 5 and 6 are subsequently oxidized by the FAD-linked oxidoreductase pytB and the cytochrome P450 monooxygenase pytD to form the fused gamma-pyrone core, resulting in pyranterreones 7 and 11, respectively (PubMed:32077283). The hydroxy group at C-8 of pyranterreones 7 and 11 are dehydrated by the aspartyl protease pytH to form a delta-7 double bond to give pyranterreones 3 and 1, 2 accordingly (PubMed:32077283). The exo-methylene of pyranterreone 3 could be reduced into a pendant methyl by reductase pytE to provide pyranterreone 4, also known as cordylactam (Probable). Pyranterreone 4 can be reconverted to pyranterreone 3 through pytB-catalyzed dehydrogenation or further oxidized to pyranterreones 9 and 10 (Probable).
  Evidence for the pathway: experimental (PMID:32077283)
Member: Cytochrome P450 monooxygenase pytD, gene pytD, UniProt Q0CZG8, EC 1.14.14.-
  Cofactors: heme
  Function: Cytochrome P450 monooxygenase pytD; part of the gene cluster that mediates the biosynthesis of pyranterreones, a family of antioxidative compounds (PubMed:32077283). The first step of pyranonigrins biosynthesis is performed by the hybrid PKS-NRPS synthetase pytA that condenses 4 malonyl-CoA units ato the acetyl starter unit by the modular PKS of pytA (PubMed:32077283). The acyl chain is then connected to an L-serine through the amide bond by the modular NRPS of pytA (PubMed:32077283). A tetramic acid is formed and released from the PKS-NRPS pytA to give pyranterreone 5 with the help of the thioesterase pytI (PubMed:32077283). Pyranterreone 5 could be methylated by pytC to afford pyranterreone 6 (Probable). Both pyranterreones 5 and 6 are subsequently oxidized by the FAD-linked oxidoreductase pytB and the cytochrome P450 monooxygenase pytD to form the fused gamma-pyrone core, resulting in pyranterreones 7 and 11, respectively (PubMed:32077283). The hydroxy group at C-8 of pyranterreones 7 and 11 are dehydrated by the aspartyl protease pytH to form a delta-7 double bond to give pyranterreones 3 and 1, 2 accordingly (PubMed:32077283). The exo-methylene of pyranterreone 3 could be reduced into a pendant methyl by reductase pytE to provide pyranterreone 4, also known as cordylactam (Probable). Pyranterreone 4 can be reconverted to pyranterreone 3 through pytB-catalyzed dehydrogenation or further oxidized to pyranterreones 9 and 10 (Probable).
  Evidence for the pathway: experimental (PMID:32077283)
Member: FAD-dependent monooxygenase pytG, gene pytG, UniProt Q0CZG6, EC 1.-.-.-
  Cofactors: FAD
  Location: Membrane; Single-pass membrane protein
  Function: FAD-dependent monooxygenase; part of the gene cluster that mediates the biosynthesis of pyranterreones, a family of antioxidative compounds (PubMed:32077283). The first step of pyranonigrins biosynthesis is performed by the hybrid PKS-NRPS synthetase pytA that condenses 4 malonyl-CoA units ato the acetyl starter unit by the modular PKS of pytA (PubMed:32077283). The acyl chain is then connected to an L-serine through the amide bond by the modular NRPS of pytA (PubMed:32077283). A tetramic acid is formed and released from the PKS-NRPS pytA to give pyranterreone 5 with the help of the thioesterase pytI (PubMed:32077283). Pyranterreone 5 could be methylated by pytC to afford pyranterreone 6 (Probable). Both pyranterreones 5 and 6 are subsequently oxidized by the FAD-linked oxidoreductase pytB and the cytochrome P450 monooxygenase pytD to form the fused gamma-pyrone core, resulting in pyranterreones 7 and 11, respectively (PubMed:32077283). The hydroxy group at C-8 of pyranterreones 7 and 11 are dehydrated by the aspartyl protease pytH to form a delta-7 double bond to give pyranterreones 3 and 1, 2 accordingly (PubMed:32077283). The exo-methylene of pyranterreone 3 could be reduced into a pendant methyl by reductase pytE to provide pyranterreone 4, also known as cordylactam (Probable). Pyranterreone 4 can be reconverted to pyranterreone 3 through pytB-catalyzed dehydrogenation or further oxidized to pyranterreones 9 and 10 (Probable).
  Evidence for the pathway: experimental (PMID:32077283)
Member: Aspartic protease-like protein pytH, gene pytH, UniProt Q0CZG7, EC 3.4.23.-
  Function: Aspartic protease-like protein; part of the gene cluster that mediates the biosynthesis of pyranterreones, a family of antioxidative compounds (PubMed:32077283). The first step of pyranonigrins biosynthesis is performed by the hybrid PKS-NRPS synthetase pytA that condenses 4 malonyl-CoA units ato the acetyl starter unit by the modular PKS of pytA (PubMed:32077283). The acyl chain is then connected to an L-serine through the amide bond by the modular NRPS of pytA (PubMed:32077283). A tetramic acid is formed and released from the PKS-NRPS pytA to give pyranterreone 5 with the help of the thioesterase pytI (PubMed:32077283). Pyranterreone 5 could be methylated by pytC to afford pyranterreone 6 (Probable). Both pyranterreones 5 and 6 are subsequently oxidized by the FAD-linked oxidoreductase pytB and the cytochrome P450 monooxygenase pytD to form the fused gamma-pyrone core, resulting in pyranterreones 7 and 11, respectively (PubMed:32077283). The hydroxy group at C-8 of pyranterreones 7 and 11 are dehydrated by the aspartyl protease pytH to form a delta-7 double bond to give pyranterreones 3 and 1, 2 accordingly (PubMed:32077283). The exo-methylene of pyranterreone 3 could be reduced into a pendant methyl by reductase pytE to provide pyranterreone 4, also known as cordylactam (Probable). Pyranterreone 4 can be reconverted to pyranterreone 3 through pytB-catalyzed dehydrogenation or further oxidized to pyranterreones 9 and 10 (Probable).
  Evidence for the pathway: experimental (PMID:32077283)
Member: Non-reducing polyketide synthase tazA, gene tazA, UniProt Q0CSA2, EC 2.3.1.-
  Cofactors: pantetheine 4'-phosphate
  Function: Non-reducing polyketide synthase; part of the gene cluster that mediates the biosynthesis of azaterrilone A and other azaphilones, a class of fungal metabolites characterized by a highly oxygenated pyrano-quinone bicyclic core and exhibiting a broad range of bioactivities (PubMed:35398258). The first step of the pathway begins with tazA that assembles one acetyl-CoA starter unit, five malonyl-CoA units, and catalyzes a series of Claisen condensations, methylation, PT-mediated cyclization, and finally releases the first hexaketide precursor through the R-domain (PubMed:23621425, PubMed:35398258). The tazA product then undergoes reduction on its terminal ketone and the following pyran-ring formation by yet undetermined enzyme(s). Dehydration and enoyl reduction, possibly involving the trans-enoyl reductase tazE leads to the next intermediate. TazD is predicted as an acetyltransferase and might catalyze the acetylation steps leading to the synthesis of azaterrilone A. Azaterrilone A is not the final product of the taz pathway and both the highly reducing polyketide synthase tazB and the dual enzyme tazHJ catalyze late steps of the pathway, leading to the production of the 2 final stereoisomers that contain additional polyketide modification whose structures have still to be determined (Probable).
  Evidence for the pathway: experimental (PMID:35398258)
Member: Highly reducing polyketide synthase tazB, gene tazB, UniProt Q0CS88, EC 2.3.1.-
  Function: Highly reducing polyketide synthase; part of the gene cluster that mediates the biosynthesis of azaterrilone A and other azaphilones, a class of fungal metabolites characterized by a highly oxygenated pyrano-quinone bicyclic core and exhibiting a broad range of bioactivities (PubMed:35398258). The first step of the pathway begins with the non-reducing polyketide synthase tazA that assembles one acetyl-CoA starter unit, five malonyl-CoA units, and catalyzes a series of Claisen condensations, methylation, PT-mediated cyclization, and finally releases the first hexaketide precursor through the R-domain. The tazA product then undergoes reduction on its terminal ketone and the following pyran-ring formation by yet undetermined enzyme(s). Dehydration and enoyl reduction, possibly involving the trans-enoyl reductase tazE leads to the next intermediate. TazD is predicted as an acetyltransferase and might catalyze the acetylation steps leading to the synthesis of azaterrilone A. Azaterrilone A is not the final product of the taz pathway and both the highly reducing polyketide synthase tazB and the dual enzyme tazHJ catalyze late steps of the pathway, leading to the production of the 2 final stereoisomers that contain additional polyketide modification whose structures have still to be determined (Probable).
  Evidence for the pathway: experimental (PMID:35398258)

Pathway: Secondary metabolite biosynthesis in Aspergillus terreus (strain NIH 2624 / FGSC A1156). (part 2 of 3)
